Candidate Homo sapiens genes, from OCR of the figure and alias matching: MIR27B, MIR141, MIR500A, TGFBR1, MIRLET7B, TGFB1, TGFB2, TGFB3, MIR660, TGFBR2, MIR18A, SMAD2, MIR212, MIR505, SMAD7, MIR21, SMAD4, MIR33A, MIR708, FOXP3, SMAD1, SMAD5, SMAD6, SMAD9, SMAD3

Caption: Regulatory T cells (Tregs) are defective in multiple sclerosis. Severin et al. show that TGFβ signalling is reduced in T cells in multiple sclerosis owing to overexpression of miRNAs that negatively regulate the TGFβ pathway. This results in impaired Treg development, and implicates overexpression of specific miRNAs in multiple sclerosis susceptibility.
Paper: MicroRNAs targeting TGFβ signalling underlie the regulatory T cell defect in multiple sclerosis. Mary E. Severin, et al. Brain. 2016 Jun;139(6):1747-1761. PMC4892757, F1g
Pathway figure: MicroRNAs targeting TGFB signalling underlie the regulatory T cell defect in multiple sclerosis
